# hsa-miR-146a-5p

Organism: Mus musculus
Source: miRTarBase
Content: experimentally tested microRNA to target interactions; genes are those of the organism named

Repressed targets with strong evidence (1):
- Erbb4 (erb-b2 receptor tyrosine kinase 4): Luciferase reporter assay, Northern blot (site UCGUGGUAGAUUCCAGUUCUUG); PMID 23619365
